Pathway figure: Metabolism pathway diagram showing important metabolites in the NMR–MS data for the pairwise comparisons among CRC, polyps, and healthy controls
Paper: Combining NMR and LC/MS Using Backward Variable Elimination: Metabolomics Analysis of Colorectal Cancer, Polyps, and Healthy Controls. Lingli Deng, et al. Anal Chem. ;88(16):7975-7983. PMC5450811, F5

Caption: Metabolism pathway diagram showing important metabolites in the NMR–MS data for the pairwise comparisons among CRC, polyps, and healthy controls. The NMR metabolites are highlighted with red stars; the MS metabolites are highlighted with blue circles.
